Relations of Homo sapiens OR7E91P in Comparative Toxicogenomics Database, through Pathway Commons
Pathway Commons computed the links between genes from records about chemicals. Many just mean that two genes share a chemical or a treatment in the cited papers.

OR7E91P has its expression controlled by INS [PMID 28628672].
OR7E91P is affected by 17beta-estradiol [PMID 31614463]; 3-isobutyl-1-methyl-7H-xanthine [PMID 28628672]; 4,4'-sulfonyldiphenol [PMID 28628672]; aflatoxin B1 [PMID 27153756]; benzo[a]pyrene [PMID 27901495]; dexamethasone [PMID 28628672]; ethylparaben [PMID 37690743]; indometacin [PMID 28628672].